rhoab (ZFIN:ZDB-GENE-040322-2)
Organism: Danio rerio
Type: Gene Ontology causal activity model

Annotated activities:
- rhoab acts causally upstream of or within establishment of mitotic spindle localization [mutant phenotype: PMID 23201782]
- rhoab acts causally upstream of or within post-anal tail morphogenesis [mutant phenotype: PMID 16019189]
- rhoab acts causally upstream of or within regulation of Rho protein signal transduction [genetic interaction: PMID 26086034]
- rhoab acts causally upstream of or within Rho protein signal transduction [mutant phenotype: PMID 17873909]
- rhoab acts causally upstream of or within Wnt signaling pathway [genetic interaction: PMID 16019189]
- rhoab acts causally upstream of or within negative regulation of apoptotic process [mutant phenotype: PMID 17873909]
- rhoab acts causally upstream of or within regulation of actin cytoskeleton organization [mutant phenotype: PMID 23201782]
- rhoab acts causally upstream of or within cell migration involved in gastrulation [genetic interaction: PMID 16019189]
- rhoab acts causally upstream of or within otolith development [mutant phenotype: PMID 16019189]